DGCR8 (DiGeorge syndrome critical region gene 8)
Signalling relations curated in SPIKE. Organism: Homo sapiens.

Member of: Drosha (small) (complex)
Interacts with: DROSHA (Y2H) [PMID 15574589, 17145710]